4-(2-methylthiophenyl)-N-(1,2,3,4-tetrahydronaphthalen-1-yl)-1-piperazinehexanamide
Rattus norvegicus, Comparative Toxicogenomics Database, MeSH C495230

Interactions in context:
- 4-(2-methylthiophenyl)-N-(1,2,3,4-tetrahydronaphthalen-1-yl)-1-piperazinehexanamide inhibits the reaction [Dietary Fats promotes the reaction [Isoproterenol results in increased expression of HTR7 mRNA]] (PMID 32329363)
- 4-(2-methylthiophenyl)-N-(1,2,3,4-tetrahydronaphthalen-1-yl)-1-piperazinehexanamide inhibits the reaction [Isoproterenol promotes the reaction [Dietary Fats results in increased expression of HTR7 mRNA]] (PMID 32329363)
- SB 269970 inhibits the reaction [4-(2-methylthiophenyl)-N-(1,2,3,4-tetrahydronaphthalen-1-yl)-1-piperazinehexanamide inhibits the reaction [Dietary Fats promotes the reaction [Isoproterenol results in increased expression of HTR7 mRNA]]] (PMID 32329363)
- SB 269970 inhibits the reaction [4-(2-methylthiophenyl)-N-(1,2,3,4-tetrahydronaphthalen-1-yl)-1-piperazinehexanamide inhibits the reaction [Isoproterenol promotes the reaction [Dietary Fats results in increased expression of HTR7 mRNA]]] (PMID 32329363)
- 4-(2-methylthiophenyl)-N-(1,2,3,4-tetrahydronaphthalen-1-yl)-1-piperazinehexanamide inhibits the reaction [Dietary Fats promotes the reaction [Isoproterenol results in increased expression of IL6 mRNA]] (PMID 32329363)
- 4-(2-methylthiophenyl)-N-(1,2,3,4-tetrahydronaphthalen-1-yl)-1-piperazinehexanamide inhibits the reaction [Isoproterenol promotes the reaction [Dietary Fats results in increased expression of IL6 mRNA]] (PMID 32329363)
- SB 269970 inhibits the reaction [4-(2-methylthiophenyl)-N-(1,2,3,4-tetrahydronaphthalen-1-yl)-1-piperazinehexanamide inhibits the reaction [Dietary Fats promotes the reaction [Isoproterenol results in increased expression of IL6 mRNA]]] (PMID 32329363)
- SB 269970 inhibits the reaction [4-(2-methylthiophenyl)-N-(1,2,3,4-tetrahydronaphthalen-1-yl)-1-piperazinehexanamide inhibits the reaction [Isoproterenol promotes the reaction [Dietary Fats results in increased expression of IL6 mRNA]]] (PMID 32329363)
- 4-(2-methylthiophenyl)-N-(1,2,3,4-tetrahydronaphthalen-1-yl)-1-piperazinehexanamide inhibits the reaction [Dietary Fats promotes the reaction [Isoproterenol results in increased expression of TGFB1 mRNA]] (PMID 32329363)
- 4-(2-methylthiophenyl)-N-(1,2,3,4-tetrahydronaphthalen-1-yl)-1-piperazinehexanamide inhibits the reaction [Isoproterenol promotes the reaction [Dietary Fats results in increased expression of TGFB1 mRNA]] (PMID 32329363)
- SB 269970 inhibits the reaction [4-(2-methylthiophenyl)-N-(1,2,3,4-tetrahydronaphthalen-1-yl)-1-piperazinehexanamide inhibits the reaction [Dietary Fats promotes the reaction [Isoproterenol results in increased expression of TGFB1 mRNA]]] (PMID 32329363)
- SB 269970 inhibits the reaction [4-(2-methylthiophenyl)-N-(1,2,3,4-tetrahydronaphthalen-1-yl)-1-piperazinehexanamide inhibits the reaction [Isoproterenol promotes the reaction [Dietary Fats results in increased expression of TGFB1 mRNA]]] (PMID 32329363)
- 4-(2-methylthiophenyl)-N-(1,2,3,4-tetrahydronaphthalen-1-yl)-1-piperazinehexanamide affects the reaction [SB 269970 affects the reaction [Dietary Fats promotes the reaction [Isoproterenol results in increased expression of TNF mRNA]]] (PMID 32329363)
- 4-(2-methylthiophenyl)-N-(1,2,3,4-tetrahydronaphthalen-1-yl)-1-piperazinehexanamide affects the reaction [SB 269970 affects the reaction [Isoproterenol promotes the reaction [Dietary Fats results in increased expression of TNF mRNA]]] (PMID 32329363)
- 4-(2-methylthiophenyl)-N-(1,2,3,4-tetrahydronaphthalen-1-yl)-1-piperazinehexanamide inhibits the reaction [Dietary Fats promotes the reaction [Isoproterenol results in increased expression of TNF mRNA]] (PMID 32329363)
- 4-(2-methylthiophenyl)-N-(1,2,3,4-tetrahydronaphthalen-1-yl)-1-piperazinehexanamide inhibits the reaction [Isoproterenol promotes the reaction [Dietary Fats results in increased expression of TNF mRNA]] (PMID 32329363)

Effects on cell and tissue processes:
- 4-(2-methylthiophenyl)-N-(1,2,3,4-tetrahydronaphthalen-1-yl)-1-piperazinehexanamide inhibits the reaction [Dietary Fats promotes the reaction [Isoproterenol results in increased calcium-dependent ATPase activity]], in Heart (PMID 32329363)
- 4-(2-methylthiophenyl)-N-(1,2,3,4-tetrahydronaphthalen-1-yl)-1-piperazinehexanamide inhibits the reaction [Isoproterenol promotes the reaction [Dietary Fats results in increased calcium-dependent ATPase activity]], in Heart (PMID 32329363)
- 4-(2-methylthiophenyl)-N-(1,2,3,4-tetrahydronaphthalen-1-yl)-1-piperazinehexanamide inhibits the reaction [Isoproterenol results in decreased cellular metabolic process], in Myocytes, Cardiac, Cell Line (PMID 32329363)
- [SB 269970 co-treated with 4-(2-methylthiophenyl)-N-(1,2,3,4-tetrahydronaphthalen-1-yl)-1-piperazinehexanamide] inhibits the reaction [Isoproterenol results in decreased cellular metabolic process], in Myocytes, Cardiac, Cell Line (PMID 32329363)
- 4-(2-methylthiophenyl)-N-(1,2,3,4-tetrahydronaphthalen-1-yl)-1-piperazinehexanamide inhibits the reaction [[[Dietary Fats co-treated with Isoproterenol] affects cholesterol metabolic process] which results in decreased abundance of Cholesterol, HDL], in Serum (PMID 32329363)
- 4-(2-methylthiophenyl)-N-(1,2,3,4-tetrahydronaphthalen-1-yl)-1-piperazinehexanamide inhibits the reaction [Dietary Fats promotes the reaction [[Isoproterenol affects cholesterol metabolic process] which results in increased abundance of Cholesterol]], in Serum (PMID 32329363)
- 4-(2-methylthiophenyl)-N-(1,2,3,4-tetrahydronaphthalen-1-yl)-1-piperazinehexanamide inhibits the reaction [Dietary Fats promotes the reaction [[Isoproterenol affects cholesterol metabolic process] which results in increased abundance of Cholesterol, LDL]], in Serum (PMID 32329363)
- 4-(2-methylthiophenyl)-N-(1,2,3,4-tetrahydronaphthalen-1-yl)-1-piperazinehexanamide inhibits the reaction [Isoproterenol promotes the reaction [[Dietary Fats affects cholesterol metabolic process] which results in increased abundance of Cholesterol, LDL]], in Serum (PMID 32329363)
- SB 269970 inhibits the reaction [4-(2-methylthiophenyl)-N-(1,2,3,4-tetrahydronaphthalen-1-yl)-1-piperazinehexanamide inhibits the reaction [Dietary Fats promotes the reaction [[Isoproterenol affects cholesterol metabolic process] which results in increased abundance of Cholesterol]]], in Serum (PMID 32329363)
- SB 269970 inhibits the reaction [4-(2-methylthiophenyl)-N-(1,2,3,4-tetrahydronaphthalen-1-yl)-1-piperazinehexanamide inhibits the reaction [Dietary Fats promotes the reaction [[Isoproterenol affects cholesterol metabolic process] which results in increased abundance of Cholesterol, LDL]]], in Serum (PMID 32329363)
- SB 269970 inhibits the reaction [4-(2-methylthiophenyl)-N-(1,2,3,4-tetrahydronaphthalen-1-yl)-1-piperazinehexanamide inhibits the reaction [Isoproterenol promotes the reaction [[Dietary Fats affects cholesterol metabolic process] which results in increased abundance of Cholesterol, LDL]]], in Serum (PMID 32329363)
- 4-(2-methylthiophenyl)-N-(1,2,3,4-tetrahydronaphthalen-1-yl)-1-piperazinehexanamide inhibits the reaction [Dietary Fats promotes the reaction [Isoproterenol results in increased creatine kinase activity]], in Serum (PMID 32329363)
- 4-(2-methylthiophenyl)-N-(1,2,3,4-tetrahydronaphthalen-1-yl)-1-piperazinehexanamide inhibits the reaction [Isoproterenol promotes the reaction [Dietary Fats results in increased creatine kinase activity]], in Serum (PMID 32329363)
- SB 269970 inhibits the reaction [4-(2-methylthiophenyl)-N-(1,2,3,4-tetrahydronaphthalen-1-yl)-1-piperazinehexanamide inhibits the reaction [Dietary Fats promotes the reaction [Isoproterenol results in increased creatine kinase activity]]], in Serum (PMID 32329363)
- SB 269970 inhibits the reaction [4-(2-methylthiophenyl)-N-(1,2,3,4-tetrahydronaphthalen-1-yl)-1-piperazinehexanamide inhibits the reaction [Isoproterenol promotes the reaction [Dietary Fats results in increased creatine kinase activity]]], in Serum (PMID 32329363)
- 4-(2-methylthiophenyl)-N-(1,2,3,4-tetrahydronaphthalen-1-yl)-1-piperazinehexanamide inhibits the reaction [Dietary Fats promotes the reaction [[Isoproterenol affects glucose metabolic process] which results in increased abundance of Glucose]], in Serum (PMID 32329363)
- [SB 269970 co-treated with 4-(2-methylthiophenyl)-N-(1,2,3,4-tetrahydronaphthalen-1-yl)-1-piperazinehexanamide] inhibits the reaction [Dietary Fats promotes the reaction [[Isoproterenol affects glucose metabolic process] which results in increased abundance of Glucose]], in Serum (PMID 32329363)
- 4-(2-methylthiophenyl)-N-(1,2,3,4-tetrahydronaphthalen-1-yl)-1-piperazinehexanamide inhibits the reaction [Dietary Fats promotes the reaction [Isoproterenol results in increased L-aspartate:2-oxoglutarate aminotransferase activity]], in Serum (PMID 32329363)
- 4-(2-methylthiophenyl)-N-(1,2,3,4-tetrahydronaphthalen-1-yl)-1-piperazinehexanamide inhibits the reaction [Isoproterenol promotes the reaction [Dietary Fats results in increased L-aspartate:2-oxoglutarate aminotransferase activity]], in Serum (PMID 32329363)
- SB 269970 inhibits the reaction [4-(2-methylthiophenyl)-N-(1,2,3,4-tetrahydronaphthalen-1-yl)-1-piperazinehexanamide inhibits the reaction [Dietary Fats promotes the reaction [Isoproterenol results in increased L-aspartate:2-oxoglutarate aminotransferase activity]]], in Serum (PMID 32329363)
- SB 269970 inhibits the reaction [4-(2-methylthiophenyl)-N-(1,2,3,4-tetrahydronaphthalen-1-yl)-1-piperazinehexanamide inhibits the reaction [Isoproterenol promotes the reaction [Dietary Fats results in increased L-aspartate:2-oxoglutarate aminotransferase activity]]], in Serum (PMID 32329363)
- 4-(2-methylthiophenyl)-N-(1,2,3,4-tetrahydronaphthalen-1-yl)-1-piperazinehexanamide inhibits the reaction [[Dietary Fats co-treated with Isoproterenol] results in increased necrotic cell death], in Heart (PMID 32329363)
- 4-(2-methylthiophenyl)-N-(1,2,3,4-tetrahydronaphthalen-1-yl)-1-piperazinehexanamide inhibits the reaction [[Dietary Fats co-treated with Isoproterenol] results in decreased P-type sodium:potassium-exchanging transporter activity], in Heart (PMID 32329363)
- SB 269970 affects the reaction [4-(2-methylthiophenyl)-N-(1,2,3,4-tetrahydronaphthalen-1-yl)-1-piperazinehexanamide inhibits the reaction [[Dietary Fats co-treated with Isoproterenol] results in decreased P-type sodium:potassium-exchanging transporter activity]], in Heart (PMID 32329363)
- 4-(2-methylthiophenyl)-N-(1,2,3,4-tetrahydronaphthalen-1-yl)-1-piperazinehexanamide inhibits the reaction [[[Dietary Fats co-treated with Isoproterenol] affects triglyceride metabolic process] which results in increased abundance of Triglycerides], in Serum (PMID 32329363)
